SLC25A6
Organism: Homo sapiens
Identifier: P12236
Protein name: ADP/ATP translocase 3

Regulation collected from pathway and interaction resources:
1. MAP3K1 (Mitogen-activated protein kinase kinase kinase 1) acts on SLC25A6 [PhosphoPoint, SPIKE; PMID 14743216, 17145710]
2. MAP3K3 (Mitogen-activated protein kinase kinase kinase 3) acts on SLC25A6 [PhosphoPoint, SPIKE; PMID 14743216, 17145710]
3. FGFR3 (Fibroblast growth factor receptor 3) acts on SLC25A6 [HPRD, PhosphoPoint, SPIKE; PMID 16169070]
4. Signalling regulators without a cited paper, each activates SLC25A6: IL4 [Wang]; PPID [KEGG-MEDICUS]
5. ESR1 (Estrogen receptor) regulates transcription of SLC25A6 [HTRIdb; PMID 18414489]
6. MYC (Myc proto-oncogene protein) regulates transcription of SLC25A6 [HTRIdb; PMID 18414489]
7. Binding partners, no direction known: AP2B1 [InnateDB, IntAct; PMID 25416956, 29892012]; CHGB [HPRD, SPIKE; PMID 16169070]; KARS1 [HPRD, SPIKE; PMID 16169070]; KRTAP4-12 [HPRD, SPIKE; PMID 16189514, 16713569]; MTUS2 [InnateDB, IntAct; PMID 25416956, 21516116]; PLSCR1 [HPRD, SPIKE; PMID 16189514, 16713569]; PRSS23 [HPRD, SPIKE; PMID 16169070]; STRN4 [HPRD, SPIKE; PMID 16169070]; VIM [HPRD, SPIKE; PMID 16169070]

Intercellular roles and location: intracellular, receptor, transmembrane
NetPath pathways: Epidermal growth factor receptor (EGFR)